Pathway figure: Interrelationships between growth factor, nutrient availability and energy sensing pathways in metabolic regulation in health
Paper: Growth factor, energy and nutrient sensing signalling pathways in metabolic ageing. Lucia Bettedi, et al. Biogerontology. 2017;18(6):913-929. PMC5684302, Fig. 2
Text mining of the figure suggests these Homo sapiens genes: IGF1R, IGF1, MTOR

Caption: Interrelationships between growth factor, nutrient availability and energy sensing pathways in metabolic regulation in health. The Ras/ERK and PI3K/Akt pathways are activated upon insulin/IGF1 stimulation. Akt, a key effector of insulin/PI3K signalling mediates most of the metabolic actions of insulin, notably stimulation of glucose uptake and glycogen synthesis and inhibition of lipolysis. The mTOR pathway integrates signals from growth factor stimulation (via Akt), aminoacid availability and energy status (via AMPK). mTOR-activated S6K1 is a key component of a feedback loop that downregulates insulin's signal. FOXO transcription factors, which upon phosphorylation by Akt are inhibited through nuclear exclusion, also have metabolic roles, prominently in the regulation of gluconeogenesis. AMPK is activated by low energy (high AMP/ATP and/or ADP/ATP ratio) stress via phosphorylation by LKB1 and promotes glucose uptake and fatty acid oxidation. The majority of the molecular components of these pathways have been omitted from the schematic for simplicity
